Pipamazine (INN)
KEGG drug D02606

## Properties
* Formula: C21H24ClN3OS
* Exact mass: 401.1329
* Mol weight: 401.95

## Efficacy
* Anti-emetic

## Class
* Gastrointestinal agent
* DG01762  Antiemetic

## Classification
* Drug groups > Gastrointestinal agent > DG01762  Antiemetic

## Cross-references
* CAS: 84-04-8
* PubChem: 17396776
* LigandBox: D02606
* J-GLOBAL: J4.890I
